Type: protein
Organism: Homo sapiens

Curated causal relations that act on it:
1. GPR183 (G protein-coupled receptor 183) up-regulates the activity of [this protein] by binding.
  Evidence (PMID 35302493; Homo sapiens, HEK-293A cell; Subtype(s): Gi2; Source: Bouvier; Cell line: HEK293T (Bouvier); % of 1' G protein subtype (GproteinDb merged): 99%): This study describes the development and validation of a genetically encoded ebBRET-based biosensor platform allowing live-cell mapping of GPCR-G protein coupling preferences covering 12 heterotrimeric G proteins. Profiling of 100 therapeutically relevant human GPCRs resulted in 1500 pathway-specific concentration-response curves and revealed a great diversity of coupling profiles ranging from exquisite selectivity to broad promiscuity.In our dataset, which is the first using unmodified GPCRs and Gα proteins (except for Gs), 29% of the receptors coupled to only one family, whereas others displayed more promiscuity by coupling to 2, 3, or 4 families (36%, 25%, and 10%, respectively).
2. GPR39 (G protein-coupled receptor 39) up-regulates the activity of [this protein] by binding.
  Evidence (PMID 35302493; Homo sapiens, HEK-293A cell; Subtype(s): Gi2; Source: Bouvier; Cell line: HEK293T (Bouvier); % of 1' G protein subtype (GproteinDb merged): 68%): This study describes the development and validation of a genetically encoded ebBRET-based biosensor platform allowing live-cell mapping of GPCR-G protein coupling preferences covering 12 heterotrimeric G proteins. Profiling of 100 therapeutically relevant human GPCRs resulted in 1500 pathway-specific concentration-response curves and revealed a great diversity of coupling profiles ranging from exquisite selectivity to broad promiscuity.In our dataset, which is the first using unmodified GPCRs and Gα proteins (except for Gs), 29% of the receptors coupled to only one family, whereas others displayed more promiscuity by coupling to 2, 3, or 4 families (36%, 25%, and 10%, respectively).
3. GPR68 (G protein-coupled receptor 68) up-regulates the activity of [this protein] by binding.
  Evidence (PMID 35302493; Homo sapiens, HEK-293A cell; Subtype(s): Gi2; Source: Bouvier; Cell line: HEK293T (Bouvier); % of 1' G protein subtype (GproteinDb merged): 87%): This study describes the development and validation of a genetically encoded ebBRET-based biosensor platform allowing live-cell mapping of GPCR-G protein coupling preferences covering 12 heterotrimeric G proteins. Profiling of 100 therapeutically relevant human GPCRs resulted in 1500 pathway-specific concentration-response curves and revealed a great diversity of coupling profiles ranging from exquisite selectivity to broad promiscuity.In our dataset, which is the first using unmodified GPCRs and Gα proteins (except for Gs), 29% of the receptors coupled to only one family, whereas others displayed more promiscuity by coupling to 2, 3, or 4 families (36%, 25%, and 10%, respectively).
4. GPR84 (G protein-coupled receptor 84) up-regulates the activity of [this protein] by binding.
  Evidence (PMID 35302493; Homo sapiens, HEK-293A cell; Subtype(s): Gi2; Source: Bouvier; Cell line: HEK293T (Bouvier); % of 1' G protein subtype (GproteinDb merged): 81%): This study describes the development and validation of a genetically encoded ebBRET-based biosensor platform allowing live-cell mapping of GPCR-G protein coupling preferences covering 12 heterotrimeric G proteins. Profiling of 100 therapeutically relevant human GPCRs resulted in 1500 pathway-specific concentration-response curves and revealed a great diversity of coupling profiles ranging from exquisite selectivity to broad promiscuity.In our dataset, which is the first using unmodified GPCRs and Gα proteins (except for Gs), 29% of the receptors coupled to only one family, whereas others displayed more promiscuity by coupling to 2, 3, or 4 families (36%, 25%, and 10%, respectively).
5. GRM2 (Metabotropic glutamate receptor 2) up-regulates the activity of [this protein] by binding.
  Evidence (PMID 35302493; Homo sapiens, HEK-293A cell; Subtype(s): Gi2; Source: Bouvier; Cell line: HEK293T (Bouvier); % of 1' G protein subtype (GproteinDb merged): 91%): This study describes the development and validation of a genetically encoded ebBRET-based biosensor platform allowing live-cell mapping of GPCR-G protein coupling preferences covering 12 heterotrimeric G proteins. Profiling of 100 therapeutically relevant human GPCRs resulted in 1500 pathway-specific concentration-response curves and revealed a great diversity of coupling profiles ranging from exquisite selectivity to broad promiscuity.In our dataset, which is the first using unmodified GPCRs and Gα proteins (except for Gs), 29% of the receptors coupled to only one family, whereas others displayed more promiscuity by coupling to 2, 3, or 4 families (36%, 25%, and 10%, respectively).
6. GRM5 (Metabotropic glutamate receptor 5) up-regulates the activity of [this protein] by binding.
  Evidence (PMID 35302493; Homo sapiens, HEK-293A cell; Subtype(s): Gi2; Source: Bouvier; Cell line: HEK293T (Bouvier); % of 1' G protein subtype (GproteinDb merged): 86%): This study describes the development and validation of a genetically encoded ebBRET-based biosensor platform allowing live-cell mapping of GPCR-G protein coupling preferences covering 12 heterotrimeric G proteins. Profiling of 100 therapeutically relevant human GPCRs resulted in 1500 pathway-specific concentration-response curves and revealed a great diversity of coupling profiles ranging from exquisite selectivity to broad promiscuity.In our dataset, which is the first using unmodified GPCRs and Gα proteins (except for Gs), 29% of the receptors coupled to only one family, whereas others displayed more promiscuity by coupling to 2, 3, or 4 families (36%, 25%, and 10%, respectively).
7. GRM6 (Metabotropic glutamate receptor 6) up-regulates the activity of [this protein] by binding.
  Evidence (PMID 35302493; Homo sapiens, HEK-293A cell; Subtype(s): Gi2; Source: Bouvier; Cell line: HEK293T (Bouvier); % of 1' G protein subtype (GproteinDb merged): 86%): This study describes the development and validation of a genetically encoded ebBRET-based biosensor platform allowing live-cell mapping of GPCR-G protein coupling preferences covering 12 heterotrimeric G proteins. Profiling of 100 therapeutically relevant human GPCRs resulted in 1500 pathway-specific concentration-response curves and revealed a great diversity of coupling profiles ranging from exquisite selectivity to broad promiscuity.In our dataset, which is the first using unmodified GPCRs and Gα proteins (except for Gs), 29% of the receptors coupled to only one family, whereas others displayed more promiscuity by coupling to 2, 3, or 4 families (36%, 25%, and 10%, respectively).
8. GRM8 (Metabotropic glutamate receptor 8) up-regulates the activity of [this protein] by binding.
  Evidence (PMID 35302493; Homo sapiens, HEK-293A cell; Subtype(s): Gi2; Source: Bouvier; Cell line: HEK293T (Bouvier); % of 1' G protein subtype (GproteinDb merged): 92%): This study describes the development and validation of a genetically encoded ebBRET-based biosensor platform allowing live-cell mapping of GPCR-G protein coupling preferences covering 12 heterotrimeric G proteins. Profiling of 100 therapeutically relevant human GPCRs resulted in 1500 pathway-specific concentration-response curves and revealed a great diversity of coupling profiles ranging from exquisite selectivity to broad promiscuity.In our dataset, which is the first using unmodified GPCRs and Gα proteins (except for Gs), 29% of the receptors coupled to only one family, whereas others displayed more promiscuity by coupling to 2, 3, or 4 families (36%, 25%, and 10%, respectively).
9. HCAR2 (Hydroxycarboxylic acid receptor 2) up-regulates the activity of [this protein] by binding.
  Evidence (PMID 35302493; Homo sapiens, HEK-293A cell; Subtype(s): Gi2; Source: Bouvier; Cell line: HEK293T (Bouvier); % of 1' G protein subtype (GproteinDb merged): 96%): This study describes the development and validation of a genetically encoded ebBRET-based biosensor platform allowing live-cell mapping of GPCR-G protein coupling preferences covering 12 heterotrimeric G proteins. Profiling of 100 therapeutically relevant human GPCRs resulted in 1500 pathway-specific concentration-response curves and revealed a great diversity of coupling profiles ranging from exquisite selectivity to broad promiscuity.In our dataset, which is the first using unmodified GPCRs and Gα proteins (except for Gs), 29% of the receptors coupled to only one family, whereas others displayed more promiscuity by coupling to 2, 3, or 4 families (36%, 25%, and 10%, respectively).
10. HCAR3 (Hydroxycarboxylic acid receptor 3) up-regulates the activity of [this protein] by binding.
  Evidence (PMID 35302493; Homo sapiens, HEK-293A cell; Subtype(s): Gi2; Source: Bouvier; Cell line: HEK293T (Bouvier); % of 1' G protein subtype (GproteinDb merged): 95%): This study describes the development and validation of a genetically encoded ebBRET-based biosensor platform allowing live-cell mapping of GPCR-G protein coupling preferences covering 12 heterotrimeric G proteins. Profiling of 100 therapeutically relevant human GPCRs resulted in 1500 pathway-specific concentration-response curves and revealed a great diversity of coupling profiles ranging from exquisite selectivity to broad promiscuity.In our dataset, which is the first using unmodified GPCRs and Gα proteins (except for Gs), 29% of the receptors coupled to only one family, whereas others displayed more promiscuity by coupling to 2, 3, or 4 families (36%, 25%, and 10%, respectively).
11. HCRTR2 (Orexin receptor type 2) up-regulates the activity of [this protein] by binding.
  Evidence (PMID 35302493; Homo sapiens, HEK-293A cell; Subtype(s): Gi2; Source: Bouvier; Cell line: HEK293T (Bouvier); % of 1' G protein subtype (GproteinDb merged): 69%): This study describes the development and validation of a genetically encoded ebBRET-based biosensor platform allowing live-cell mapping of GPCR-G protein coupling preferences covering 12 heterotrimeric G proteins. Profiling of 100 therapeutically relevant human GPCRs resulted in 1500 pathway-specific concentration-response curves and revealed a great diversity of coupling profiles ranging from exquisite selectivity to broad promiscuity.In our dataset, which is the first using unmodified GPCRs and Gα proteins (except for Gs), 29% of the receptors coupled to only one family, whereas others displayed more promiscuity by coupling to 2, 3, or 4 families (36%, 25%, and 10%, respectively).
12. HRH1 (Histamine H1 receptor) up-regulates the activity of [this protein] by binding.
  Evidence (PMID 35302493; Homo sapiens, HEK-293A cell; Subtype(s): Gi2; Source: Bouvier; Cell line: HEK293T (Bouvier); % of 1' G protein subtype (GproteinDb merged): 75%): This study describes the development and validation of a genetically encoded ebBRET-based biosensor platform allowing live-cell mapping of GPCR-G protein coupling preferences covering 12 heterotrimeric G proteins. Profiling of 100 therapeutically relevant human GPCRs resulted in 1500 pathway-specific concentration-response curves and revealed a great diversity of coupling profiles ranging from exquisite selectivity to broad promiscuity.In our dataset, which is the first using unmodified GPCRs and Gα proteins (except for Gs), 29% of the receptors coupled to only one family, whereas others displayed more promiscuity by coupling to 2, 3, or 4 families (36%, 25%, and 10%, respectively).
13. HTR1A (5-hydroxytryptamine receptor 1A) up-regulates the activity of [this protein] by binding.
  Evidence (PMID 35302493; Homo sapiens, HEK-293A cell; Subtype(s): Gi2; Source: Bouvier; Cell line: HEK293T (Bouvier); % of 1' G protein subtype (GproteinDb merged): 85%): This study describes the development and validation of a genetically encoded ebBRET-based biosensor platform allowing live-cell mapping of GPCR-G protein coupling preferences covering 12 heterotrimeric G proteins. Profiling of 100 therapeutically relevant human GPCRs resulted in 1500 pathway-specific concentration-response curves and revealed a great diversity of coupling profiles ranging from exquisite selectivity to broad promiscuity.In our dataset, which is the first using unmodified GPCRs and Gα proteins (except for Gs), 29% of the receptors coupled to only one family, whereas others displayed more promiscuity by coupling to 2, 3, or 4 families (36%, 25%, and 10%, respectively).
14. HTR1B (5-hydroxytryptamine receptor 1B) up-regulates the activity of [this protein] by binding.
  Evidence (PMID 35302493; Homo sapiens, HEK-293A cell; Subtype(s): Gi2; Source: Bouvier; Cell line: HEK293T (Bouvier); % of 1' G protein subtype (GproteinDb merged): 98%): This study describes the development and validation of a genetically encoded ebBRET-based biosensor platform allowing live-cell mapping of GPCR-G protein coupling preferences covering 12 heterotrimeric G proteins. Profiling of 100 therapeutically relevant human GPCRs resulted in 1500 pathway-specific concentration-response curves and revealed a great diversity of coupling profiles ranging from exquisite selectivity to broad promiscuity.In our dataset, which is the first using unmodified GPCRs and Gα proteins (except for Gs), 29% of the receptors coupled to only one family, whereas others displayed more promiscuity by coupling to 2, 3, or 4 families (36%, 25%, and 10%, respectively).
15. HTR1D (5-hydroxytryptamine receptor 1D) up-regulates the activity of [this protein] by binding.
  Evidence (PMID 35302493; Homo sapiens, HEK-293A cell; Subtype(s): Gi2; Source: Bouvier; Cell line: HEK293T (Bouvier); % of 1' G protein subtype (GproteinDb merged): 100%): This study describes the development and validation of a genetically encoded ebBRET-based biosensor platform allowing live-cell mapping of GPCR-G protein coupling preferences covering 12 heterotrimeric G proteins. Profiling of 100 therapeutically relevant human GPCRs resulted in 1500 pathway-specific concentration-response curves and revealed a great diversity of coupling profiles ranging from exquisite selectivity to broad promiscuity.In our dataset, which is the first using unmodified GPCRs and Gα proteins (except for Gs), 29% of the receptors coupled to only one family, whereas others displayed more promiscuity by coupling to 2, 3, or 4 families (36%, 25%, and 10%, respectively).
16. HTR2C (5-hydroxytryptamine receptor 2C) up-regulates the activity of [this protein] by binding.
  Evidence (PMID 35302493; Homo sapiens, HEK-293A cell; Subtype(s): Gi2; Source: Bouvier; Cell line: HEK293T (Bouvier); % of 1' G protein subtype (GproteinDb merged): 77%): This study describes the development and validation of a genetically encoded ebBRET-based biosensor platform allowing live-cell mapping of GPCR-G protein coupling preferences covering 12 heterotrimeric G proteins. Profiling of 100 therapeutically relevant human GPCRs resulted in 1500 pathway-specific concentration-response curves and revealed a great diversity of coupling profiles ranging from exquisite selectivity to broad promiscuity.In our dataset, which is the first using unmodified GPCRs and Gα proteins (except for Gs), 29% of the receptors coupled to only one family, whereas others displayed more promiscuity by coupling to 2, 3, or 4 families (36%, 25%, and 10%, respectively).
17. LPAR2 (Lysophosphatidic acid receptor 2) up-regulates the activity of [this protein] by binding.
  Evidence (PMID 35302493; Homo sapiens, HEK-293A cell; Subtype(s): Gi2; Source: Bouvier; Cell line: HEK293T (Bouvier); % of 1' G protein subtype (GproteinDb merged): 95%): This study describes the development and validation of a genetically encoded ebBRET-based biosensor platform allowing live-cell mapping of GPCR-G protein coupling preferences covering 12 heterotrimeric G proteins. Profiling of 100 therapeutically relevant human GPCRs resulted in 1500 pathway-specific concentration-response curves and revealed a great diversity of coupling profiles ranging from exquisite selectivity to broad promiscuity.In our dataset, which is the first using unmodified GPCRs and Gα proteins (except for Gs), 29% of the receptors coupled to only one family, whereas others displayed more promiscuity by coupling to 2, 3, or 4 families (36%, 25%, and 10%, respectively).
18. LTB4R (Leukotriene B4 receptor 1) up-regulates the activity of [this protein] by binding.
  Evidence (PMID 35302493; Homo sapiens, HEK-293A cell; Subtype(s): Gi2; Source: Bouvier; Cell line: HEK293T (Bouvier); % of 1' G protein subtype (GproteinDb merged): 99%): This study describes the development and validation of a genetically encoded ebBRET-based biosensor platform allowing live-cell mapping of GPCR-G protein coupling preferences covering 12 heterotrimeric G proteins. Profiling of 100 therapeutically relevant human GPCRs resulted in 1500 pathway-specific concentration-response curves and revealed a great diversity of coupling profiles ranging from exquisite selectivity to broad promiscuity.In our dataset, which is the first using unmodified GPCRs and Gα proteins (except for Gs), 29% of the receptors coupled to only one family, whereas others displayed more promiscuity by coupling to 2, 3, or 4 families (36%, 25%, and 10%, respectively).
19. LTB4R2 (Leukotriene B4 receptor 2) up-regulates the activity of [this protein] by binding.
  Evidence (PMID 35302493; Homo sapiens, HEK-293A cell; Subtype(s): Gi2; Source: Bouvier; Cell line: HEK293T (Bouvier); % of 1' G protein subtype (GproteinDb merged): 98%): This study describes the development and validation of a genetically encoded ebBRET-based biosensor platform allowing live-cell mapping of GPCR-G protein coupling preferences covering 12 heterotrimeric G proteins. Profiling of 100 therapeutically relevant human GPCRs resulted in 1500 pathway-specific concentration-response curves and revealed a great diversity of coupling profiles ranging from exquisite selectivity to broad promiscuity.In our dataset, which is the first using unmodified GPCRs and Gα proteins (except for Gs), 29% of the receptors coupled to only one family, whereas others displayed more promiscuity by coupling to 2, 3, or 4 families (36%, 25%, and 10%, respectively).
20. MTNR1A (Melatonin receptor type 1A) up-regulates the activity of [this protein] by binding.
  Evidence (PMID 35302493; Homo sapiens, HEK-293A cell; Subtype(s): Gi2; Source: Bouvier; Cell line: HEK293T (Bouvier); % of 1' G protein subtype (GproteinDb merged): 99%): This study describes the development and validation of a genetically encoded ebBRET-based biosensor platform allowing live-cell mapping of GPCR-G protein coupling preferences covering 12 heterotrimeric G proteins. Profiling of 100 therapeutically relevant human GPCRs resulted in 1500 pathway-specific concentration-response curves and revealed a great diversity of coupling profiles ranging from exquisite selectivity to broad promiscuity.In our dataset, which is the first using unmodified GPCRs and Gα proteins (except for Gs), 29% of the receptors coupled to only one family, whereas others displayed more promiscuity by coupling to 2, 3, or 4 families (36%, 25%, and 10%, respectively).
21. MTNR1B (Melatonin receptor type 1B) up-regulates the activity of [this protein] by binding.
  Evidence (PMID 35302493; Homo sapiens, HEK-293A cell; Subtype(s): Gi2; Source: Bouvier; Cell line: HEK293T (Bouvier); % of 1' G protein subtype (GproteinDb merged): 98%): This study describes the development and validation of a genetically encoded ebBRET-based biosensor platform allowing live-cell mapping of GPCR-G protein coupling preferences covering 12 heterotrimeric G proteins. Profiling of 100 therapeutically relevant human GPCRs resulted in 1500 pathway-specific concentration-response curves and revealed a great diversity of coupling profiles ranging from exquisite selectivity to broad promiscuity.In our dataset, which is the first using unmodified GPCRs and Gα proteins (except for Gs), 29% of the receptors coupled to only one family, whereas others displayed more promiscuity by coupling to 2, 3, or 4 families (36%, 25%, and 10%, respectively).
22. NPFFR1 (Neuropeptide FF receptor 1) up-regulates the activity of [this protein] by binding.
  Evidence (PMID 35302493; Homo sapiens, HEK-293A cell; Subtype(s): Gi2; Source: Bouvier; Cell line: HEK293T (Bouvier); % of 1' G protein subtype (GproteinDb merged): 83%): This study describes the development and validation of a genetically encoded ebBRET-based biosensor platform allowing live-cell mapping of GPCR-G protein coupling preferences covering 12 heterotrimeric G proteins. Profiling of 100 therapeutically relevant human GPCRs resulted in 1500 pathway-specific concentration-response curves and revealed a great diversity of coupling profiles ranging from exquisite selectivity to broad promiscuity.In our dataset, which is the first using unmodified GPCRs and Gα proteins (except for Gs), 29% of the receptors coupled to only one family, whereas others displayed more promiscuity by coupling to 2, 3, or 4 families (36%, 25%, and 10%, respectively).
23. NPFFR2 (Neuropeptide FF receptor 2) up-regulates the activity of [this protein] by binding.
  Evidence (PMID 35302493; Homo sapiens, HEK-293A cell; Subtype(s): Gi2; Source: Bouvier; Cell line: HEK293T (Bouvier); % of 1' G protein subtype (GproteinDb merged): 82%): This study describes the development and validation of a genetically encoded ebBRET-based biosensor platform allowing live-cell mapping of GPCR-G protein coupling preferences covering 12 heterotrimeric G proteins. Profiling of 100 therapeutically relevant human GPCRs resulted in 1500 pathway-specific concentration-response curves and revealed a great diversity of coupling profiles ranging from exquisite selectivity to broad promiscuity.In our dataset, which is the first using unmodified GPCRs and Gα proteins (except for Gs), 29% of the receptors coupled to only one family, whereas others displayed more promiscuity by coupling to 2, 3, or 4 families (36%, 25%, and 10%, respectively).
24. NPY1R (Neuropeptide Y receptor type 1) up-regulates the activity of [this protein] by binding.
  Evidence (PMID 35302493; Homo sapiens, HEK-293A cell; Subtype(s): Gi2; Source: Bouvier; Cell line: HEK293T (Bouvier); % of 1' G protein subtype (GproteinDb merged): 94%): This study describes the development and validation of a genetically encoded ebBRET-based biosensor platform allowing live-cell mapping of GPCR-G protein coupling preferences covering 12 heterotrimeric G proteins. Profiling of 100 therapeutically relevant human GPCRs resulted in 1500 pathway-specific concentration-response curves and revealed a great diversity of coupling profiles ranging from exquisite selectivity to broad promiscuity.In our dataset, which is the first using unmodified GPCRs and Gα proteins (except for Gs), 29% of the receptors coupled to only one family, whereas others displayed more promiscuity by coupling to 2, 3, or 4 families (36%, 25%, and 10%, respectively).
25. OPRD1 (Delta-type opioid receptor) up-regulates the activity of [this protein] by binding.
  Evidence (PMID 35302493; Homo sapiens, HEK-293A cell; Subtype(s): Gi2; Source: Bouvier; Cell line: HEK293T (Bouvier); % of 1' G protein subtype (GproteinDb merged): 92%): This study describes the development and validation of a genetically encoded ebBRET-based biosensor platform allowing live-cell mapping of GPCR-G protein coupling preferences covering 12 heterotrimeric G proteins. Profiling of 100 therapeutically relevant human GPCRs resulted in 1500 pathway-specific concentration-response curves and revealed a great diversity of coupling profiles ranging from exquisite selectivity to broad promiscuity.In our dataset, which is the first using unmodified GPCRs and Gα proteins (except for Gs), 29% of the receptors coupled to only one family, whereas others displayed more promiscuity by coupling to 2, 3, or 4 families (36%, 25%, and 10%, respectively).
26. OPRK1 (Kappa-type opioid receptor) up-regulates the activity of [this protein] by binding.
  Evidence (PMID 35302493; Homo sapiens, HEK-293A cell; Subtype(s): Gi2; Source: Bouvier; Cell line: HEK293T (Bouvier); % of 1' G protein subtype (GproteinDb merged): 96%): This study describes the development and validation of a genetically encoded ebBRET-based biosensor platform allowing live-cell mapping of GPCR-G protein coupling preferences covering 12 heterotrimeric G proteins. Profiling of 100 therapeutically relevant human GPCRs resulted in 1500 pathway-specific concentration-response curves and revealed a great diversity of coupling profiles ranging from exquisite selectivity to broad promiscuity.In our dataset, which is the first using unmodified GPCRs and Gα proteins (except for Gs), 29% of the receptors coupled to only one family, whereas others displayed more promiscuity by coupling to 2, 3, or 4 families (36%, 25%, and 10%, respectively).
27. OPRL1 (Nociceptin receptor) up-regulates the activity of [this protein] by binding.
  Evidence (PMID 35302493; Homo sapiens, HEK-293A cell; Subtype(s): Gi2; Source: Bouvier; Cell line: HEK293T (Bouvier); % of 1' G protein subtype (GproteinDb merged): 89%): This study describes the development and validation of a genetically encoded ebBRET-based biosensor platform allowing live-cell mapping of GPCR-G protein coupling preferences covering 12 heterotrimeric G proteins. Profiling of 100 therapeutically relevant human GPCRs resulted in 1500 pathway-specific concentration-response curves and revealed a great diversity of coupling profiles ranging from exquisite selectivity to broad promiscuity.In our dataset, which is the first using unmodified GPCRs and Gα proteins (except for Gs), 29% of the receptors coupled to only one family, whereas others displayed more promiscuity by coupling to 2, 3, or 4 families (36%, 25%, and 10%, respectively).
28. OPRM1 (Mu-type opioid receptor) up-regulates the activity of [this protein] by binding.
  Evidence (PMID 35302493; Homo sapiens, HEK-293A cell; Subtype(s): Gi2; Source: Bouvier; Cell line: HEK293T (Bouvier); % of 1' G protein subtype (GproteinDb merged): 90%): This study describes the development and validation of a genetically encoded ebBRET-based biosensor platform allowing live-cell mapping of GPCR-G protein coupling preferences covering 12 heterotrimeric G proteins. Profiling of 100 therapeutically relevant human GPCRs resulted in 1500 pathway-specific concentration-response curves and revealed a great diversity of coupling profiles ranging from exquisite selectivity to broad promiscuity.In our dataset, which is the first using unmodified GPCRs and Gα proteins (except for Gs), 29% of the receptors coupled to only one family, whereas others displayed more promiscuity by coupling to 2, 3, or 4 families (36%, 25%, and 10%, respectively).
29. P2RY2 (P2Y purinoceptor 2) up-regulates the activity of [this protein] by binding.
  Evidence (PMID 35302493; Homo sapiens, HEK-293A cell; Subtype(s): Gi2; Source: Bouvier; Cell line: HEK293T (Bouvier); % of 1' G protein subtype (GproteinDb merged): 93%): This study describes the development and validation of a genetically encoded ebBRET-based biosensor platform allowing live-cell mapping of GPCR-G protein coupling preferences covering 12 heterotrimeric G proteins. Profiling of 100 therapeutically relevant human GPCRs resulted in 1500 pathway-specific concentration-response curves and revealed a great diversity of coupling profiles ranging from exquisite selectivity to broad promiscuity.In our dataset, which is the first using unmodified GPCRs and Gα proteins (except for Gs), 29% of the receptors coupled to only one family, whereas others displayed more promiscuity by coupling to 2, 3, or 4 families (36%, 25%, and 10%, respectively).
30. PTGER1 (Prostaglandin E2 receptor EP1 subtype) up-regulates the activity of [this protein] by binding.
  Evidence (PMID 35302493; Homo sapiens, HEK-293A cell; Subtype(s): Gi2; Source: Bouvier; Cell line: HEK293T (Bouvier); HEK293A (); % of 1' G protein subtype (GproteinDb merged): 72%): This study describes the development and validation of a genetically encoded ebBRET-based biosensor platform allowing live-cell mapping of GPCR-G protein coupling preferences covering 12 heterotrimeric G proteins. Profiling of 100 therapeutically relevant human GPCRs resulted in 1500 pathway-specific concentration-response curves and revealed a great diversity of coupling profiles ranging from exquisite selectivity to broad promiscuity.In our dataset, which is the first using unmodified GPCRs and Gα proteins (except for Gs), 29% of the receptors coupled to only one family, whereas others displayed more promiscuity by coupling to 2, 3, or 4 families (36%, 25%, and 10%, respectively).
31. PTGER3 (Prostaglandin E2 receptor EP3 subtype) up-regulates the activity of [this protein] by binding.
  Evidence (PMID 35302493; Homo sapiens, HEK-293A cell; Subtype(s): Gi2; Source: Bouvier; Cell line: HEK293T (Bouvier); HEK293A (); % of 1' G protein subtype (GproteinDb merged): 94%): This study describes the development and validation of a genetically encoded ebBRET-based biosensor platform allowing live-cell mapping of GPCR-G protein coupling preferences covering 12 heterotrimeric G proteins. Profiling of 100 therapeutically relevant human GPCRs resulted in 1500 pathway-specific concentration-response curves and revealed a great diversity of coupling profiles ranging from exquisite selectivity to broad promiscuity.In our dataset, which is the first using unmodified GPCRs and Gα proteins (except for Gs), 29% of the receptors coupled to only one family, whereas others displayed more promiscuity by coupling to 2, 3, or 4 families (36%, 25%, and 10%, respectively).
32. PTGER4 (Prostaglandin E2 receptor EP4 subtype) up-regulates the activity of [this protein] by binding.
  Evidence (PMID 35302493; Homo sapiens, HEK-293A cell; Subtype(s): Gi2; Source: Bouvier; Cell line: HEK293T (Bouvier); HEK293A (); % of 1' G protein subtype (GproteinDb merged): 84%): This study describes the development and validation of a genetically encoded ebBRET-based biosensor platform allowing live-cell mapping of GPCR-G protein coupling preferences covering 12 heterotrimeric G proteins. Profiling of 100 therapeutically relevant human GPCRs resulted in 1500 pathway-specific concentration-response curves and revealed a great diversity of coupling profiles ranging from exquisite selectivity to broad promiscuity.In our dataset, which is the first using unmodified GPCRs and Gα proteins (except for Gs), 29% of the receptors coupled to only one family, whereas others displayed more promiscuity by coupling to 2, 3, or 4 families (36%, 25%, and 10%, respectively).
33. PTH1R (Parathyroid hormone/parathyroid hormone-related peptide receptor) up-regulates the activity of [this protein] by binding.
  Evidence (PMID 35302493; Homo sapiens, HEK-293A cell; Subtype(s): Gi2; Source: Bouvier; Cell line: HEK293T (Bouvier); % of 1' G protein subtype (GproteinDb merged): 66%): This study describes the development and validation of a genetically encoded ebBRET-based biosensor platform allowing live-cell mapping of GPCR-G protein coupling preferences covering 12 heterotrimeric G proteins. Profiling of 100 therapeutically relevant human GPCRs resulted in 1500 pathway-specific concentration-response curves and revealed a great diversity of coupling profiles ranging from exquisite selectivity to broad promiscuity.In our dataset, which is the first using unmodified GPCRs and Gα proteins (except for Gs), 29% of the receptors coupled to only one family, whereas others displayed more promiscuity by coupling to 2, 3, or 4 families (36%, 25%, and 10%, respectively).
34. S1PR1 (Sphingosine 1-phosphate receptor 1) up-regulates the activity of [this protein] by binding.
  Evidence (PMID 35302493; Homo sapiens, HEK-293A cell; Subtype(s): Gi2; Source: Bouvier; Cell line: HEK293T (Bouvier); % of 1' G protein subtype (GproteinDb merged): 96%): This study describes the development and validation of a genetically encoded ebBRET-based biosensor platform allowing live-cell mapping of GPCR-G protein coupling preferences covering 12 heterotrimeric G proteins. Profiling of 100 therapeutically relevant human GPCRs resulted in 1500 pathway-specific concentration-response curves and revealed a great diversity of coupling profiles ranging from exquisite selectivity to broad promiscuity.In our dataset, which is the first using unmodified GPCRs and Gα proteins (except for Gs), 29% of the receptors coupled to only one family, whereas others displayed more promiscuity by coupling to 2, 3, or 4 families (36%, 25%, and 10%, respectively).
35. SMO (Protein smoothened) up-regulates the activity of [this protein] by binding.
  Evidence (PMID 16885213; Mus musculus, MEF cell): Using this assay we determined that mouse Smo couples to all members of the Gi family but does not couple to those of other G protein families.
  Evidence (PMID 23074268; Homo sapiens): it was proposed that Smo might signal through activation of Gi proteins to reduce PKA activity.
36. SSTR2 (Somatostatin receptor type 2) up-regulates the activity of [this protein] by binding.
  Evidence (PMID 35302493; Homo sapiens, HEK-293A cell; Subtype(s): Gi2; Source: Bouvier; Cell line: HEK293T (Bouvier); % of 1' G protein subtype (GproteinDb merged): 93%): This study describes the development and validation of a genetically encoded ebBRET-based biosensor platform allowing live-cell mapping of GPCR-G protein coupling preferences covering 12 heterotrimeric G proteins. Profiling of 100 therapeutically relevant human GPCRs resulted in 1500 pathway-specific concentration-response curves and revealed a great diversity of coupling profiles ranging from exquisite selectivity to broad promiscuity.In our dataset, which is the first using unmodified GPCRs and Gα proteins (except for Gs), 29% of the receptors coupled to only one family, whereas others displayed more promiscuity by coupling to 2, 3, or 4 families (36%, 25%, and 10%, respectively).
37. VIPR1 (Vasoactive intestinal polypeptide receptor 1) up-regulates the activity of [this protein] by binding.
  Evidence (PMID 35302493; Homo sapiens, HEK-293A cell; Subtype(s): Gi2; Source: Bouvier; Cell line: HEK293T (Bouvier); % of 1' G protein subtype (GproteinDb merged): 68%): This study describes the development and validation of a genetically encoded ebBRET-based biosensor platform allowing live-cell mapping of GPCR-G protein coupling preferences covering 12 heterotrimeric G proteins. Profiling of 100 therapeutically relevant human GPCRs resulted in 1500 pathway-specific concentration-response curves and revealed a great diversity of coupling profiles ranging from exquisite selectivity to broad promiscuity.In our dataset, which is the first using unmodified GPCRs and Gα proteins (except for Gs), 29% of the receptors coupled to only one family, whereas others displayed more promiscuity by coupling to 2, 3, or 4 families (36%, 25%, and 10%, respectively).
38. hsa-miR-138-5p (microRNA) represses the expression of [this protein] by post transcriptional regulation.
  Evidence (PMID 21079996; Homo sapiens, SCC-4 cell): Our data suggests that miR-138 directly targets the 3′-UTR of the [this protein] mRNA. The down-regulation of miR-138 in TSCC resulted in increased expression of [this protein] which led to enhanced cell proliferation and suppressed apoptosis in TSCC.
39. hsa-miR-30d-5p (microRNA) represses the expression of [this protein] by post transcriptional regulation.
  Evidence (PMID 20054866; Homo sapiens, SMMC-7721 cell): MiR-30d Post-transcriptionally Down-regulates [this protein] Expression by Directly Targeting Its 3' -UTR.  Taken together, these observations suggest that miR-30d is a positive metastatic regulator for HCC.

Regulated entity: GNAI2 (part 2 of 2)
Identifier: P04899
Protein name: Guanine nucleotide-binding protein G(i) subunit alpha-2